L-proline biosynthesis in Streptococcus uberis (strain ATCC BAA-854 / 0140J)

Class: Amino-acid biosynthesis

Sub-pathway: L-glutamate 5-semialdehyde from L-glutamate
Step 1 of 2: Glutamate 5-kinase, gene proB (SUB1423), UniProt B9DV80, EC 2.7.2.11
  L-glutamate + ATP = L-glutamyl 5-phosphate + ADP [RHEA:14877]
  Location: Cytoplasm
  Evidence for the pathway: by sequence model
Step 2 of 2: Gamma-glutamyl phosphate reductase, gene proA (SUB1422), UniProt B9DV79, EC 1.2.1.41
  L-glutamate 5-semialdehyde + phosphate + NADP(+) = L-glutamyl 5-phosphate + NADPH + H(+) [RHEA:19541]
  Location: Cytoplasm
  Function: Catalyzes the NADPH-dependent reduction of L-glutamate 5-phosphate into L-glutamate 5-semialdehyde and phosphate. The product spontaneously undergoes cyclization to form 1-pyrroline-5-carboxylate.
  Evidence for the pathway: by sequence model
